enabled by SAP185 Scer
Organism: Saccharomyces cerevisiae S288C
Type: Gene Ontology causal activity model
Gene products: SAP185

Activities:
1. activity of SAP185 [GO_REF:0000015]
   occurs in: mitochondrion [PMID 14576278]
   part of: G1/S transition of mitotic cell cycle [PMID 8649382]
2. activity of SAP185 [GO_REF:0000015]
   occurs in: mitochondrion [PMID 16823961]
   part of: tRNA wobble uridine modification [PMID 18755837]